S-5-methylthiopentylhydroximoyl-L-cysteine (cpd26631) in ModelSEED biochemistry

formula C9H18N2O3S2, charge 0, mass 266.0; SMILES CSCCCC/C(=N/O)SC[C@H]([NH3+])C(=O)[O-]; InChIKey LOOVXQAHWKSBOP-RPORLEBXSA-N

Synonyms: (E)-1-(L-cystein-S-yl)-N-hydroxy-omega-(methylsulfanyl)pentan-1-imine; (Z)-1-(L-cystein-S-yl)-N-hydroxy-omega-(methylsulfanyl)pentan-1-imine

MetaCyc CPDQT-406

Formed in:
- NADPH + O2 + H+ + L-Cysteine + 5-Methylthiopentanaldoxime => 2 H2O + NADP + S-5-methylthiopentylhydroximoyl-L-cysteine (rxn27036)
- H2O + 5-methylthiopentylhydroximoyl-cysteinylglycine <=> Glycine + S-5-methylthiopentylhydroximoyl-L-cysteine (rxn41037, EC 3.4.13.a)
Consumed in:
- H2O + S-5-methylthiopentylhydroximoyl-L-cysteine => NH3 + Pyruvate + H+ + 5-methylthiopentylhydroximate (rxn27041, EC 4.4.1.-)